Protein glycosylation in Aspergillus phoenicis (Aspergillus saitoi)

Class: Protein modification

Member: Mannosyl-oligosaccharide alpha-1,2-mannosidase 1B, gene mns1B, UniProt Q12563, EC 3.2.1.113
  N(4)-(alpha-D-Man-(1->2)-alpha-D-Man-(1->2)-alpha-D-Man-(1->3)-[alpha-D-Man-(1->2)-alpha-D-Man-(1->3)-[alpha-D-Man-(1->2)-alpha-D-Man-(1->6)]-alpha-D-Man-(1->6)]-beta-D-Man-(1->4)-beta-D-GlcNAc-(1->4)-beta-D-GlcNAc)-L-asparaginyl-[protein] (N-glucan mannose isomer 9A1,2,3B1,2,3) + 4 H2O = N(4)-(alpha-D-Man-(1->3)-[alpha-D-Man-(1->3)-[alpha-D-Man-(1->6)]-alpha-D-Man-(1->6)]-beta-D-Man-(1->4)-beta-D-GlcNAc-(1->4)-beta-D-GlcNAc)-L-asparaginyl-[protein] (N-glucan mannose isomer 5A1,2) + 4 beta-D-mannose [RHEA:56008]
  N(4)-(alpha-D-Man-(1->2)-alpha-D-Man-(1->2)-alpha-D-Man-(1->3)-[alpha-D-Man-(1->3)-[alpha-D-Man-(1->2)-alpha-D-Man-(1->6)]-alpha-D-Man-(1->6)]-beta-D-Man-(1->4)-beta-D-GlcNAc-(1->4)-beta-D-GlcNAc)-L-asparaginyl-[protein] (N-glucan mannose isomer 8A1,2,3B1,3) + 3 H2O = N(4)-(alpha-D-Man-(1->3)-[alpha-D-Man-(1->3)-[alpha-D-Man-(1->6)]-alpha-D-Man-(1->6)]-beta-D-Man-(1->4)-beta-D-GlcNAc-(1->4)-beta-D-GlcNAc)-L-asparaginyl-[protein] (N-glucan mannose isomer 5A1,2) + 3 beta-D-mannose [RHEA:56028]
  Cofactors: Ca(2+), Mg(2+)
  Location: Cytoplasmic vesicle lumen
  Function: Involved in the maturation of Asn-linked oligosaccharides. Progressively trims alpha-1,2-linked mannose residues from Man(9)GlcNAc(2) to produce Man(5)GlcNAc(2).
  Evidence for the pathway: by similarity
